Possible Homo sapiens genes, matched automatically to the figure's text: ADCY1, ADCY4, ADCY9, ADCY10, ADCY8, ADCY6, ADCY2, ADCY3, ADCY7, ADCY5

Caption: (Left) An intact rod photoreceptor cell. IS, inner segment; N, nucleus; OS, outer segment; T, terminal. (Right) A portion of the inner segment. In retinal disease, opsin, which normally is sequestered in the outer segment, appears on inner segment membranes. If bound by retinal and in the presence of light, opsin activates an abnormal signaling pathway involving adenylyl cyclase (AC) and leading to increased cAMP, neuritic sprouting, and cell death. Modified from (), Copyright Association for Research in Vision and Ophthalmology.
Paper: Increased levels of gene therapy may not be beneficial in retinal disease. Ellen Townes-Anderson. Proc Natl Acad Sci U S A. 2013 May 7;110(19):E1705-E1705. PMC3651456, Fig. 1
Pathway figure: (Left) An intact rod photoreceptor cell
